entinostat (part 13 of 13)
Homo sapiens, Comparative Toxicogenomics Database, MeSH C118739

- [NOG protein co-treated with entinostat co-treated with dorsomorphin co-treated with 4-(5-benzo(1,3)dioxol-5-yl-4-pyridin-2-yl-1H-imidazol-2-yl)benzamide] results in increased expression of THRB mRNA (PMID 27188386)
- [NOG protein co-treated with entinostat co-treated with dorsomorphin co-treated with 4-(5-benzo(1,3)dioxol-5-yl-4-pyridin-2-yl-1H-imidazol-2-yl)benzamide] results in increased expression of THSD4 mRNA (PMID 27188386)
- [NOG protein co-treated with entinostat co-treated with dorsomorphin co-treated with 4-(5-benzo(1,3)dioxol-5-yl-4-pyridin-2-yl-1H-imidazol-2-yl)benzamide] results in increased expression of THSD7A mRNA (PMID 27188386)
- [NOG protein co-treated with entinostat co-treated with dorsomorphin co-treated with 4-(5-benzo(1,3)dioxol-5-yl-4-pyridin-2-yl-1H-imidazol-2-yl)benzamide] results in increased expression of TIMM44 mRNA (PMID 27188386)
- [NOG protein co-treated with entinostat co-treated with dorsomorphin co-treated with 4-(5-benzo(1,3)dioxol-5-yl-4-pyridin-2-yl-1H-imidazol-2-yl)benzamide] results in increased expression of TIMP4 mRNA (PMID 27188386)
- [NOG protein co-treated with entinostat co-treated with dorsomorphin co-treated with 4-(5-benzo(1,3)dioxol-5-yl-4-pyridin-2-yl-1H-imidazol-2-yl)benzamide] results in increased expression of TJP3 mRNA (PMID 27188386)
- [NOG protein co-treated with entinostat co-treated with dorsomorphin co-treated with 4-(5-benzo(1,3)dioxol-5-yl-4-pyridin-2-yl-1H-imidazol-2-yl)benzamide] results in increased expression of TLE2 mRNA (PMID 27188386)
- [NOG protein co-treated with entinostat co-treated with dorsomorphin co-treated with 4-(5-benzo(1,3)dioxol-5-yl-4-pyridin-2-yl-1H-imidazol-2-yl)benzamide] results in increased expression of TLL2 mRNA (PMID 27188386)
- [NOG protein co-treated with entinostat co-treated with dorsomorphin co-treated with 4-(5-benzo(1,3)dioxol-5-yl-4-pyridin-2-yl-1H-imidazol-2-yl)benzamide] results in increased expression of TMED5 mRNA (PMID 27188386)
- [NOG protein co-treated with entinostat co-treated with dorsomorphin co-treated with 4-(5-benzo(1,3)dioxol-5-yl-4-pyridin-2-yl-1H-imidazol-2-yl)benzamide] results in increased expression of TMEFF2 mRNA (PMID 27188386)
- [NOG protein co-treated with entinostat co-treated with dorsomorphin co-treated with 4-(5-benzo(1,3)dioxol-5-yl-4-pyridin-2-yl-1H-imidazol-2-yl)benzamide] results in increased expression of TMEM125 mRNA (PMID 27188386)
- [NOG protein co-treated with entinostat co-treated with dorsomorphin co-treated with 4-(5-benzo(1,3)dioxol-5-yl-4-pyridin-2-yl-1H-imidazol-2-yl)benzamide] results in increased expression of TMEM144 mRNA (PMID 27188386)
- [NOG protein co-treated with entinostat co-treated with dorsomorphin co-treated with 4-(5-benzo(1,3)dioxol-5-yl-4-pyridin-2-yl-1H-imidazol-2-yl)benzamide] results in increased expression of TMEM200B mRNA (PMID 27188386)
- [NOG protein co-treated with entinostat co-treated with dorsomorphin co-treated with 4-(5-benzo(1,3)dioxol-5-yl-4-pyridin-2-yl-1H-imidazol-2-yl)benzamide] results in increased expression of TMEM220 mRNA (PMID 27188386)
- [NOG protein co-treated with entinostat co-treated with dorsomorphin co-treated with 4-(5-benzo(1,3)dioxol-5-yl-4-pyridin-2-yl-1H-imidazol-2-yl)benzamide] results in increased expression of TMEM268 mRNA (PMID 27188386)
- [NOG protein co-treated with entinostat co-treated with dorsomorphin co-treated with 4-(5-benzo(1,3)dioxol-5-yl-4-pyridin-2-yl-1H-imidazol-2-yl)benzamide] results in increased expression of TMEM30B mRNA (PMID 27188386)
- [NOG protein co-treated with entinostat co-treated with dorsomorphin co-treated with 4-(5-benzo(1,3)dioxol-5-yl-4-pyridin-2-yl-1H-imidazol-2-yl)benzamide] results in increased expression of TMEM37 mRNA (PMID 27188386)
- [NOG protein co-treated with entinostat co-treated with dorsomorphin co-treated with 4-(5-benzo(1,3)dioxol-5-yl-4-pyridin-2-yl-1H-imidazol-2-yl)benzamide] results in increased expression of TMEM64 mRNA (PMID 27188386)
- [NOG protein co-treated with entinostat co-treated with dorsomorphin co-treated with 4-(5-benzo(1,3)dioxol-5-yl-4-pyridin-2-yl-1H-imidazol-2-yl)benzamide] results in increased expression of TMOD1 mRNA (PMID 27188386)
- [NOG protein co-treated with entinostat co-treated with dorsomorphin co-treated with 4-(5-benzo(1,3)dioxol-5-yl-4-pyridin-2-yl-1H-imidazol-2-yl)benzamide] results in increased expression of TMPRSS11E mRNA (PMID 27188386)
- [NOG protein co-treated with entinostat co-treated with dorsomorphin co-treated with 4-(5-benzo(1,3)dioxol-5-yl-4-pyridin-2-yl-1H-imidazol-2-yl)benzamide] results in increased expression of TMPRSS2 mRNA (PMID 27188386)
- [NOG protein co-treated with entinostat co-treated with dorsomorphin co-treated with 4-(5-benzo(1,3)dioxol-5-yl-4-pyridin-2-yl-1H-imidazol-2-yl)benzamide] results in increased expression of TNFRSF10A mRNA (PMID 27188386)
- [NOG protein co-treated with entinostat co-treated with dorsomorphin co-treated with 4-(5-benzo(1,3)dioxol-5-yl-4-pyridin-2-yl-1H-imidazol-2-yl)benzamide] results in increased expression of TNFRSF10C mRNA (PMID 27188386)
- [NOG protein co-treated with entinostat co-treated with dorsomorphin co-treated with 4-(5-benzo(1,3)dioxol-5-yl-4-pyridin-2-yl-1H-imidazol-2-yl)benzamide] results in increased expression of TNFRSF12A mRNA (PMID 27188386)
- [NOG protein co-treated with entinostat co-treated with dorsomorphin co-treated with 4-(5-benzo(1,3)dioxol-5-yl-4-pyridin-2-yl-1H-imidazol-2-yl)benzamide] results in increased expression of TNFRSF8 mRNA (PMID 27188386)
- [NOG protein co-treated with entinostat co-treated with dorsomorphin co-treated with 4-(5-benzo(1,3)dioxol-5-yl-4-pyridin-2-yl-1H-imidazol-2-yl)benzamide] results in increased expression of TNFSF11 mRNA (PMID 27188386)
- [NOG protein co-treated with entinostat co-treated with dorsomorphin co-treated with 4-(5-benzo(1,3)dioxol-5-yl-4-pyridin-2-yl-1H-imidazol-2-yl)benzamide] results in increased expression of TNFSF9 mRNA (PMID 27188386)
- [NOG protein co-treated with entinostat co-treated with dorsomorphin co-treated with 4-(5-benzo(1,3)dioxol-5-yl-4-pyridin-2-yl-1H-imidazol-2-yl)benzamide] results in increased expression of TNIK mRNA (PMID 27188386)
- [NOG protein co-treated with entinostat co-treated with dorsomorphin co-treated with 4-(5-benzo(1,3)dioxol-5-yl-4-pyridin-2-yl-1H-imidazol-2-yl)benzamide] results in increased expression of TNMD mRNA (PMID 27188386)
- [NOG protein co-treated with entinostat co-treated with dorsomorphin co-treated with 4-(5-benzo(1,3)dioxol-5-yl-4-pyridin-2-yl-1H-imidazol-2-yl)benzamide] results in increased expression of TNNC2 mRNA (PMID 27188386)
- [NOG protein co-treated with entinostat co-treated with dorsomorphin co-treated with 4-(5-benzo(1,3)dioxol-5-yl-4-pyridin-2-yl-1H-imidazol-2-yl)benzamide] results in increased expression of TNN mRNA (PMID 27188386)
- [NOG protein co-treated with entinostat co-treated with dorsomorphin co-treated with 4-(5-benzo(1,3)dioxol-5-yl-4-pyridin-2-yl-1H-imidazol-2-yl)benzamide] results in increased expression of TOX mRNA (PMID 27188386)
- [NOG protein co-treated with entinostat co-treated with dorsomorphin co-treated with 4-(5-benzo(1,3)dioxol-5-yl-4-pyridin-2-yl-1H-imidazol-2-yl)benzamide] results in increased expression of TPD52L1 mRNA (PMID 27188386)
- [NOG protein co-treated with entinostat co-treated with dorsomorphin co-treated with 4-(5-benzo(1,3)dioxol-5-yl-4-pyridin-2-yl-1H-imidazol-2-yl)benzamide] results in increased expression of TRIB3 mRNA (PMID 27188386)
- [NOG protein co-treated with entinostat co-treated with dorsomorphin co-treated with 4-(5-benzo(1,3)dioxol-5-yl-4-pyridin-2-yl-1H-imidazol-2-yl)benzamide] results in increased expression of TRIM14 mRNA (PMID 27188386)
- [NOG protein co-treated with entinostat co-treated with dorsomorphin co-treated with 4-(5-benzo(1,3)dioxol-5-yl-4-pyridin-2-yl-1H-imidazol-2-yl)benzamide] results in increased expression of TRIM22 mRNA (PMID 27188386)
- [NOG protein co-treated with entinostat co-treated with dorsomorphin co-treated with 4-(5-benzo(1,3)dioxol-5-yl-4-pyridin-2-yl-1H-imidazol-2-yl)benzamide] results in increased expression of TRIM24 mRNA (PMID 27188386)
- [NOG protein co-treated with entinostat co-treated with dorsomorphin co-treated with 4-(5-benzo(1,3)dioxol-5-yl-4-pyridin-2-yl-1H-imidazol-2-yl)benzamide] results in increased expression of TRIM25 mRNA (PMID 27188386)
- [NOG protein co-treated with entinostat co-treated with dorsomorphin co-treated with 4-(5-benzo(1,3)dioxol-5-yl-4-pyridin-2-yl-1H-imidazol-2-yl)benzamide] results in increased expression of TRIM69 mRNA (PMID 27188386)
- [NOG protein co-treated with entinostat co-treated with dorsomorphin co-treated with 4-(5-benzo(1,3)dioxol-5-yl-4-pyridin-2-yl-1H-imidazol-2-yl)benzamide] results in increased expression of TRIM6 mRNA (PMID 27188386)
- [NOG protein co-treated with entinostat co-treated with dorsomorphin co-treated with 4-(5-benzo(1,3)dioxol-5-yl-4-pyridin-2-yl-1H-imidazol-2-yl)benzamide] results in increased expression of TRIML2 mRNA (PMID 27188386)
- [NOG protein co-treated with entinostat co-treated with dorsomorphin co-treated with 4-(5-benzo(1,3)dioxol-5-yl-4-pyridin-2-yl-1H-imidazol-2-yl)benzamide] results in increased expression of TRNP1 mRNA (PMID 27188386)
- [NOG protein co-treated with entinostat co-treated with dorsomorphin co-treated with 4-(5-benzo(1,3)dioxol-5-yl-4-pyridin-2-yl-1H-imidazol-2-yl)benzamide] results in increased expression of TRPC6 mRNA (PMID 27188386)
- [NOG protein co-treated with entinostat co-treated with dorsomorphin co-treated with 4-(5-benzo(1,3)dioxol-5-yl-4-pyridin-2-yl-1H-imidazol-2-yl)benzamide] results in increased expression of TRPS1 mRNA (PMID 27188386)
- [NOG protein co-treated with entinostat co-treated with dorsomorphin co-treated with 4-(5-benzo(1,3)dioxol-5-yl-4-pyridin-2-yl-1H-imidazol-2-yl)benzamide] results in increased expression of TSPO mRNA (PMID 27188386)
- [NOG protein co-treated with entinostat co-treated with dorsomorphin co-treated with 4-(5-benzo(1,3)dioxol-5-yl-4-pyridin-2-yl-1H-imidazol-2-yl)benzamide] results in increased expression of TTC29 mRNA (PMID 27188386)
- [NOG protein co-treated with entinostat co-treated with dorsomorphin co-treated with 4-(5-benzo(1,3)dioxol-5-yl-4-pyridin-2-yl-1H-imidazol-2-yl)benzamide] results in increased expression of TTC39A mRNA (PMID 27188386)
- [NOG protein co-treated with entinostat co-treated with dorsomorphin co-treated with 4-(5-benzo(1,3)dioxol-5-yl-4-pyridin-2-yl-1H-imidazol-2-yl)benzamide] results in increased expression of TTC39B mRNA (PMID 27188386)
- [NOG protein co-treated with entinostat co-treated with dorsomorphin co-treated with 4-(5-benzo(1,3)dioxol-5-yl-4-pyridin-2-yl-1H-imidazol-2-yl)benzamide] results in increased expression of TTYH2 mRNA (PMID 27188386)
- [NOG protein co-treated with entinostat co-treated with dorsomorphin co-treated with 4-(5-benzo(1,3)dioxol-5-yl-4-pyridin-2-yl-1H-imidazol-2-yl)benzamide] results in increased expression of TUBB2A mRNA (PMID 27188386)
- [NOG protein co-treated with entinostat co-treated with dorsomorphin co-treated with 4-(5-benzo(1,3)dioxol-5-yl-4-pyridin-2-yl-1H-imidazol-2-yl)benzamide] results in increased expression of TUBB4A mRNA (PMID 27188386)
- [NOG protein co-treated with entinostat co-treated with dorsomorphin co-treated with 4-(5-benzo(1,3)dioxol-5-yl-4-pyridin-2-yl-1H-imidazol-2-yl)benzamide] results in increased expression of TYMSOS mRNA (PMID 27188386)
- [NOG protein co-treated with entinostat co-treated with dorsomorphin co-treated with 4-(5-benzo(1,3)dioxol-5-yl-4-pyridin-2-yl-1H-imidazol-2-yl)benzamide] results in increased expression of UBASH3B mRNA (PMID 27188386)
- [NOG protein co-treated with entinostat co-treated with dorsomorphin co-treated with 4-(5-benzo(1,3)dioxol-5-yl-4-pyridin-2-yl-1H-imidazol-2-yl)benzamide] results in increased expression of UGP2 mRNA (PMID 27188386)
- [NOG protein co-treated with entinostat co-treated with dorsomorphin co-treated with 4-(5-benzo(1,3)dioxol-5-yl-4-pyridin-2-yl-1H-imidazol-2-yl)benzamide] results in increased expression of UGT8 mRNA (PMID 27188386)
- [NOG protein co-treated with entinostat co-treated with dorsomorphin co-treated with 4-(5-benzo(1,3)dioxol-5-yl-4-pyridin-2-yl-1H-imidazol-2-yl)benzamide] results in increased expression of UNC5B mRNA (PMID 27188386)
- [NOG protein co-treated with entinostat co-treated with dorsomorphin co-treated with 4-(5-benzo(1,3)dioxol-5-yl-4-pyridin-2-yl-1H-imidazol-2-yl)benzamide] results in increased expression of USP25 mRNA (PMID 27188386)
- [NOG protein co-treated with entinostat co-treated with dorsomorphin co-treated with 4-(5-benzo(1,3)dioxol-5-yl-4-pyridin-2-yl-1H-imidazol-2-yl)benzamide] results in increased expression of USP28 mRNA (PMID 27188386)
- [NOG protein co-treated with entinostat co-treated with dorsomorphin co-treated with 4-(5-benzo(1,3)dioxol-5-yl-4-pyridin-2-yl-1H-imidazol-2-yl)benzamide] results in increased expression of USP32P2 mRNA (PMID 27188386)
- [NOG protein co-treated with entinostat co-treated with dorsomorphin co-treated with 4-(5-benzo(1,3)dioxol-5-yl-4-pyridin-2-yl-1H-imidazol-2-yl)benzamide] results in increased expression of USP43 mRNA (PMID 27188386)
- [NOG protein co-treated with entinostat co-treated with dorsomorphin co-treated with 4-(5-benzo(1,3)dioxol-5-yl-4-pyridin-2-yl-1H-imidazol-2-yl)benzamide] results in increased expression of USP9X mRNA (PMID 27188386)
- [NOG protein co-treated with entinostat co-treated with dorsomorphin co-treated with 4-(5-benzo(1,3)dioxol-5-yl-4-pyridin-2-yl-1H-imidazol-2-yl)benzamide] results in increased expression of UTF1 mRNA (PMID 27188386)
- [NOG protein co-treated with entinostat co-treated with dorsomorphin co-treated with 4-(5-benzo(1,3)dioxol-5-yl-4-pyridin-2-yl-1H-imidazol-2-yl)benzamide] results in increased expression of VAMP8 mRNA (PMID 27188386)
- [NOG protein co-treated with entinostat co-treated with dorsomorphin co-treated with 4-(5-benzo(1,3)dioxol-5-yl-4-pyridin-2-yl-1H-imidazol-2-yl)benzamide] results in increased expression of VASH2 mRNA (PMID 27188386)
- [NOG protein co-treated with entinostat co-treated with dorsomorphin co-treated with 4-(5-benzo(1,3)dioxol-5-yl-4-pyridin-2-yl-1H-imidazol-2-yl)benzamide] results in increased expression of VAT1L mRNA (PMID 27188386)
- [NOG protein co-treated with entinostat co-treated with dorsomorphin co-treated with 4-(5-benzo(1,3)dioxol-5-yl-4-pyridin-2-yl-1H-imidazol-2-yl)benzamide] results in increased expression of VENTX mRNA (PMID 27188386)
- [NOG protein co-treated with entinostat co-treated with dorsomorphin co-treated with 4-(5-benzo(1,3)dioxol-5-yl-4-pyridin-2-yl-1H-imidazol-2-yl)benzamide] results in increased expression of VEPH1 mRNA (PMID 27188386)
- [NOG protein co-treated with entinostat co-treated with dorsomorphin co-treated with 4-(5-benzo(1,3)dioxol-5-yl-4-pyridin-2-yl-1H-imidazol-2-yl)benzamide] results in increased expression of VGLL3 mRNA (PMID 27188386)
- [NOG protein co-treated with entinostat co-treated with dorsomorphin co-treated with 4-(5-benzo(1,3)dioxol-5-yl-4-pyridin-2-yl-1H-imidazol-2-yl)benzamide] results in increased expression of VHRT mRNA (PMID 27188386)
- [NOG protein co-treated with entinostat co-treated with dorsomorphin co-treated with 4-(5-benzo(1,3)dioxol-5-yl-4-pyridin-2-yl-1H-imidazol-2-yl)benzamide] results in increased expression of VRTN mRNA (PMID 27188386)
- [NOG protein co-treated with entinostat co-treated with dorsomorphin co-treated with 4-(5-benzo(1,3)dioxol-5-yl-4-pyridin-2-yl-1H-imidazol-2-yl)benzamide] results in increased expression of VSIG10 mRNA (PMID 27188386)
- [NOG protein co-treated with entinostat co-treated with dorsomorphin co-treated with 4-(5-benzo(1,3)dioxol-5-yl-4-pyridin-2-yl-1H-imidazol-2-yl)benzamide] results in increased expression of VWA8 mRNA (PMID 27188386)
- [NOG protein co-treated with entinostat co-treated with dorsomorphin co-treated with 4-(5-benzo(1,3)dioxol-5-yl-4-pyridin-2-yl-1H-imidazol-2-yl)benzamide] results in increased expression of WFDC2 mRNA (PMID 27188386)
- [NOG protein co-treated with entinostat co-treated with dorsomorphin co-treated with 4-(5-benzo(1,3)dioxol-5-yl-4-pyridin-2-yl-1H-imidazol-2-yl)benzamide] results in increased expression of WIF1 mRNA (PMID 27188386)
- [NOG protein co-treated with entinostat co-treated with dorsomorphin co-treated with 4-(5-benzo(1,3)dioxol-5-yl-4-pyridin-2-yl-1H-imidazol-2-yl)benzamide] results in increased expression of WNT4 mRNA (PMID 27188386)
- [NOG protein co-treated with entinostat co-treated with dorsomorphin co-treated with 4-(5-benzo(1,3)dioxol-5-yl-4-pyridin-2-yl-1H-imidazol-2-yl)benzamide] results in increased expression of WNT8A mRNA (PMID 27188386)
- [NOG protein co-treated with entinostat co-treated with dorsomorphin co-treated with 4-(5-benzo(1,3)dioxol-5-yl-4-pyridin-2-yl-1H-imidazol-2-yl)benzamide] results in increased expression of WWOX mRNA (PMID 27188386)
- [NOG protein co-treated with entinostat co-treated with dorsomorphin co-treated with 4-(5-benzo(1,3)dioxol-5-yl-4-pyridin-2-yl-1H-imidazol-2-yl)benzamide] results in increased expression of XBP1 mRNA (PMID 27188386)
- [NOG protein co-treated with entinostat co-treated with dorsomorphin co-treated with 4-(5-benzo(1,3)dioxol-5-yl-4-pyridin-2-yl-1H-imidazol-2-yl)benzamide] results in increased expression of ZFP42 mRNA (PMID 27188386)
- [NOG protein co-treated with entinostat co-treated with dorsomorphin co-treated with 4-(5-benzo(1,3)dioxol-5-yl-4-pyridin-2-yl-1H-imidazol-2-yl)benzamide] results in increased expression of ZHX2 mRNA (PMID 27188386)
- [NOG protein co-treated with entinostat co-treated with dorsomorphin co-treated with 4-(5-benzo(1,3)dioxol-5-yl-4-pyridin-2-yl-1H-imidazol-2-yl)benzamide] results in increased expression of ZIC3 mRNA (PMID 27188386)
- [NOG protein co-treated with entinostat co-treated with dorsomorphin co-treated with 4-(5-benzo(1,3)dioxol-5-yl-4-pyridin-2-yl-1H-imidazol-2-yl)benzamide] results in increased expression of ZNF165 mRNA (PMID 27188386)
- [NOG protein co-treated with entinostat co-treated with dorsomorphin co-treated with 4-(5-benzo(1,3)dioxol-5-yl-4-pyridin-2-yl-1H-imidazol-2-yl)benzamide] results in increased expression of ZNF296 mRNA (PMID 27188386)
- [NOG protein co-treated with entinostat co-treated with dorsomorphin co-treated with 4-(5-benzo(1,3)dioxol-5-yl-4-pyridin-2-yl-1H-imidazol-2-yl)benzamide] results in increased expression of ZNF589 mRNA (PMID 27188386)
- [NOG protein co-treated with entinostat co-treated with dorsomorphin co-treated with 4-(5-benzo(1,3)dioxol-5-yl-4-pyridin-2-yl-1H-imidazol-2-yl)benzamide] results in increased expression of ZNF600 mRNA (PMID 27188386)
- [NOG protein co-treated with entinostat co-treated with dorsomorphin co-treated with 4-(5-benzo(1,3)dioxol-5-yl-4-pyridin-2-yl-1H-imidazol-2-yl)benzamide] results in increased expression of ZNF814 mRNA (PMID 27188386)
- [NOG protein co-treated with entinostat co-treated with dorsomorphin co-treated with 4-(5-benzo(1,3)dioxol-5-yl-4-pyridin-2-yl-1H-imidazol-2-yl)benzamide] results in increased expression of ZSCAN10 mRNA (PMID 27188386)
- [NOG protein co-treated with entinostat co-treated with dorsomorphin co-treated with 4-(5-benzo(1,3)dioxol-5-yl-4-pyridin-2-yl-1H-imidazol-2-yl)benzamide] results in increased expression of ZYG11A mRNA (PMID 27188386)
- entinostat inhibits the reaction [Lipopolysaccharides results in increased expression of NOS2 mRNA] (PMID 20421217)
- entinostat inhibits the reaction [Lipopolysaccharides results in increased expression of PTGS2 mRNA] (PMID 20421217)
- 3-(4-methylphenylsulfonyl)-2-propenenitrile inhibits the reaction [entinostat affects the localization of RELA protein] (PMID 15964800)
- entinostat inhibits the reaction [Lipopolysaccharides affects the localization of RELA protein] (PMID 20421217)
- entinostat results in increased acetylation of and affects the localization of RELA protein (PMID 15964800)
- [Ionomycin co-treated with Phorbol Esters] promotes the reaction [entinostat results in increased expression of TNFSF9 mRNA] (PMID 19759901)
- entinostat promotes the reaction [Etoposide results in increased expression of and results in increased acetylation of TP53 protein] (PMID 25699604)
- Etoposide promotes the reaction [entinostat results in increased expression of TP53 protein] (PMID 25699604)
- entinostat inhibits the reaction [[Cadmium Chloride results in increased abundance of Cadmium] which results in decreased expression of UCHL1 protein] (PMID 33040242)
- [3-(4-methylphenylsulfonyl)-2-propenenitrile co-treated with entinostat] results in decreased expression of XIAP protein (PMID 15964800)
- [fludarabine co-treated with entinostat] results in increased expression of XIAP protein (PMID 15059916)
- XIAP protein results in decreased susceptibility to [entinostat co-treated with 3-(4-methylphenylsulfonyl)-2-propenenitrile] (PMID 15964800)

Effects on cell and tissue processes:
- 3-(4-methylphenylsulfonyl)-2-propenenitrile promotes the reaction [entinostat results in decreased apoptotic process], in U937 Cells (PMID 15964800)
- 3-(4-methylphenylsulfonyl)-2-propenenitrile promotes the reaction [entinostat results in decreased apoptotic process], in HL-60 Cells (PMID 15964800)
- 3-(4-methylphenylsulfonyl)-2-propenenitrile promotes the reaction [entinostat results in decreased apoptotic process], in Jurkat Cells (PMID 15964800)
- 3-(4-methylphenylsulfonyl)-2-propenenitrile promotes the reaction [entinostat results in decreased apoptotic process], in B-Lymphocytes, Cell Line, Tumor (PMID 15964800)
- Acetylcysteine inhibits the reaction [3-(4-methylphenylsulfonyl)-2-propenenitrile promotes the reaction [entinostat results in decreased apoptotic process]], in U937 Cells (PMID 15964800)
- Acetylcysteine inhibits the reaction [entinostat promotes the reaction [3-(4-methylphenylsulfonyl)-2-propenenitrile results in decreased apoptotic process]], in U937 Cells (PMID 15964800)
- entinostat promotes the reaction [3-(4-methylphenylsulfonyl)-2-propenenitrile results in decreased apoptotic process], in U937 Cells (PMID 15964800)
- entinostat promotes the reaction [3-(4-methylphenylsulfonyl)-2-propenenitrile results in decreased apoptotic process], in HL-60 Cells (PMID 15964800)
- entinostat promotes the reaction [3-(4-methylphenylsulfonyl)-2-propenenitrile results in decreased apoptotic process], in Jurkat Cells (PMID 15964800)
- entinostat promotes the reaction [3-(4-methylphenylsulfonyl)-2-propenenitrile results in decreased apoptotic process], in B-Lymphocytes, Cell Line, Tumor (PMID 15964800)
- entinostat results in increased apoptotic process, in U937 Cells (PMID 15964800)
- entinostat results in increased apoptotic process, in HL-60 Cells (PMID 15964800)
- entinostat results in increased apoptotic process, in Jurkat Cells (PMID 15964800)
- entinostat results in increased apoptotic process, in B-Lymphocytes, Cell Line, Tumor (PMID 15964800)
- entinostat results in increased apoptotic process, in K562 Cells (PMID 27064363)
- talazoparib promotes the reaction [entinostat results in increased apoptotic process], in K562 Cells (PMID 27064363)
- entinostat results in decreased cell cycle, in Joint Capsule, Fibroblasts, Cell Line (PMID 20421217)
- entinostat results in decreased cell growth, in Kidney, Cell Line, Tumor (PMID 29845424)
- entinostat results in decreased cell population proliferation, in Joint Capsule, Fibroblasts, Cell Line (PMID 20421217)
- entinostat results in increased cellular response to DNA damage stimulus, in Kidney, Cell Line, Tumor (PMID 29845424)
- entinostat results in decreased double-strand break repair via nonhomologous end joining, in K562 Cells (PMID 27064363)
- entinostat results in decreased double-strand break repair via nonhomologous end joining, in HL-60 Cells (PMID 27064363)
- entinostat results in decreased histone deacetylase activity, in Spleen, Cell Line (PMID 33770205)
- entinostat results in increased histone H3 acetylation, in Neurons, Cell Line, Tumor (PMID 25068794)
- entinostat results in increased histone H3 acetylation, in Kidney, Cell Line, Tumor (PMID 29845424)
- entinostat results in increased histone H3-K18 acetylation, in HCT116 Cells (PMID 25699604)
- entinostat results in decreased histone H3-K56 acetylation, in MCF-7 Cells (PMID 26053117)
- entinostat results in increased histone H3-K56 acetylation, in Bone and Bones, Cell Line, Tumor (PMID 26053117)
- entinostat results in increased histone H3-K9 acetylation, in Bone and Bones, Cell Line, Tumor (PMID 26053117)
- entinostat results in increased histone H3-K9 acetylation, in MCF-7 Cells (PMID 26053117)
- entinostat results in increased histone H3-K9 acetylation, in HCT116 Cells (PMID 25699604)
- Etoposide inhibits the reaction [entinostat results in increased histone H3-K9 acetylation], in HCT116 Cells (PMID 25699604)
- entinostat results in decreased histone H3-K9 dimethylation, in Bone and Bones, Cell Line, Tumor (PMID 26053117)
- entinostat results in decreased histone H3-K9 dimethylation, in MCF-7 Cells (PMID 26053117)
- entinostat results in decreased histone H4 acetylation, in MCF-7 Cells (PMID 26053117)
- entinostat results in increased histone H4 acetylation, in Bone and Bones, Cell Line, Tumor (PMID 26053117)
- entinostat results in increased histone H4 acetylation, in Kidney, Cell Line, Tumor (PMID 29845424)
- entinostat results in decreased histone H4 deacetylation, in HeLa Cells (PMID 30021835)
- entinostat results in increased histone H4-K5 acetylation, in HCT116 Cells (PMID 25699604)
- Etoposide inhibits the reaction [entinostat results in increased histone H4-K5 acetylation], in HCT116 Cells (PMID 25699604)
- entinostat results in increased negative regulation of cell population proliferation, in T-Lymphocytes, Tumor Cells, Cultured (PMID 29200404)
- entinostat results in increased negative regulation of mitotic cell cycle, in Kidney, Cell Line, Tumor (PMID 29845424)
- entinostat promotes the reaction [IFNG protein results in increased peptide antigen assembly with MHC class II protein complex], in HeLa Cells (PMID 30021835)
- 3-(4-methylphenylsulfonyl)-2-propenenitrile promotes the reaction [entinostat results in decreased regulation of mitochondrial membrane potential], in U937 Cells (PMID 15964800)
- entinostat promotes the reaction [3-(4-methylphenylsulfonyl)-2-propenenitrile results in decreased regulation of mitochondrial membrane potential], in U937 Cells (PMID 15964800)
- entinostat results in decreased regulation of mitochondrial membrane potential, in U937 Cells (PMID 15964800)
- 3-(4-methylphenylsulfonyl)-2-propenenitrile promotes the reaction [entinostat results in increased response to oxidative stress], in U937 Cells (PMID 15964800)
- Acetylcysteine inhibits the reaction [3-(4-methylphenylsulfonyl)-2-propenenitrile promotes the reaction [entinostat results in increased response to oxidative stress]], in U937 Cells (PMID 15964800)
- entinostat results in increased response to oxidative stress, in U937 Cells (PMID 15964800)
